ATP:D-hamamelose 2'-phosphotransferase
KEGG reaction R03766

## Equation
ATP + D-Hamamelose <=> ADP + D-Hamamelose 2(1)-phosphate

## Compounds
ATP (C00002, C10H16N5O13P3)
ADP (C00008, C10H15N5O10P2)
D-Hamamelose (C01906, C6H12O6)
D-Hamamelose 2(1)-phosphate (C03606, C6H13O9P)

## Substrate-product pairs
ATP / ADP (RC00002)
D-Hamamelose / D-Hamamelose 2(1)-phosphate (RC00017)

## Enzymes
hamamelose kinase (EC 2.7.1.102)

## Cross-references
RHEA: 22799
